A human gene variant entry

## Variations
mutations; OmimVar: 102582

## Networks
JAK-STAT signaling (nt06518)

## Diseases
Hyper-IgE syndrome (H01968)

This variant is STAT3 mutation.
KEGG variant 6774v1, Homo sapiens
Type: Loss of function
Gene: STAT3  signal transducer and activator of transcription 3

## References
Luo Y et al. JAK-STAT signaling in human disease: From genetic syndromes to clinical inhibition. J Allergy Clin Immunol 148:911-925 (2021) doi:10.1016/j.jaci.2021.08.004
Asano T et al. Human STAT3 variants underlie autosomal dominant hyper-IgE syndrome by negative dominance. J Exp Med 218:212397 (2021) doi:10.1084/jem.20202592
